Drug: Tramadol (INN)
KEGG drug D08623
Also called: Amanda (TN)

Properties:
  Formula: C16H25NO2
  Exact mass: 263.1885
  Mol weight: 263.37

Efficacy:
  Analgesic, Opioid receptor agonist

Targets:
  OPRM1

Pathways of the targets:
  Neuroactive ligand-receptor interaction (hsa04080)

Metabolism:
  Enzyme: CYP2D6, CYP3A4

Class:
  Neuropsychiatric agent
  DG01564  Opioid receptor agonist
  DG01563  mu-Opioid receptor agonist
  Analgesic
  DG01984  Opioid analgesics
  Metabolizing enzyme substrate
  DG01644  CYP2D6 substrate
  DG01633  CYP3A/CYP3A4 substrate
  DG02913  CYP3A4 substrate

Classification:
  Anatomical Therapeutic Chemical (ATC) classification > N NERVOUS SYSTEM > N02 ANALGESICS > N02A OPIOIDS > N02AX Other opioids > N02AX02 Tramadol
  Drug groups > Neuropsychiatric agent > DG01564  Opioid receptor agonist > DG01563  mu-Opioid receptor agonist > DG00824  Tramadol
  Drug groups > Analgesic > DG01984  Opioid analgesics > DG00824  Tramadol
  Drug groups > Metabolizing enzyme substrate > DG01644  CYP2D6 substrate > DG00824  Tramadol
  Drug groups > Metabolizing enzyme substrate > DG01633  CYP3A/CYP3A4 substrate > DG02913  CYP3A4 substrate > DG00824  Tramadol
  Target-based classification of drugs > G Protein-coupled receptors > Rhodopsin family > Opioid > OPRM1
  Drug metabolizing enzymes and transporters [br08309.html] > Drug metabolizing enzymes

Comment:
  Same as: C07153
  ATC code: N02AX02
  Chemical structure group: DG00824
  Product (DG00824): D01355<JP/US>

Cross-references:
  CAS: 27203-92-5
  PubChem: 96025307
  ChEBI: 75725 9648
  LigandBox: D08623
  J-GLOBAL: J244.454B
